A KEGG ortholog group

Pathways
* Mitophagy - animal (map04137)
* Amyotrophic lateral sclerosis (map05014)
* Pathways of neurodegeneration - multiple diseases (map05022)

Functional classification
* KEGG Orthology (KO) > Brite Hierarchies > Protein families: genetic information processing > Mitochondrial biogenesis
* KEGG Orthology (KO) > Brite Hierarchies > Protein families: signaling and cellular processes > Transporters
* Mitochondrial biogenesis > Mitochondrial protein import machinery > Outer membrane > Transporter outer membrane (TOM) complex
* Transporters > Other transporters > Primary active transporters

Name of this ortholog: mitochondrial import receptor subunit TOM40
KEGG ortholog K11518
Symbol: TOM40

Genes in model organisms
* Homo sapiens (human): TOMM40, TOMM40L
* Mus musculus (house mouse): Tomm40, Tomm40l
* Drosophila melanogaster (fruit fly): Tom40, Dmel_CG8330
* Caenorhabditis elegans (nematode): tomm-40
* Saccharomyces cerevisiae (budding yeast): TOM40
* Arabidopsis thaliana (thale cress): AT1G50400, TOM40
* Rattus norvegicus (rat): Tomm40l, Tomm40
* Danio rerio (zebrafish): tomm40, tomm40l, si:dkey-71l1.1
* Schizosaccharomyces pombe (fission yeast): tom40
* Oryza sativa japonica (Japanese rice): 4324258, 4332694

Cross-references
* GO: 0015288 0015450 0030943
* TC: 3.A.8.1

References
* Humphries AD et al. Dissection of the mitochondrial import and assembly pathway for human Tom40. J Biol Chem 280:11535-43 (2005) doi:10.1074/jbc.M413816200
* Rivera IL et al. Cloning and characterization of a 35-kDa mouse mitochondrial outer membrane protein MOM35 with high homology to Tom40. J Bioenerg Biomembr 32:111-21 (2000) doi:10.1023/a:1005524815130
